Ingenuity pathways analysis
Prediction of individual immune responsiveness to a candidate vaccine by a systems vaccinology approach. Annacarmen Petrizzo, et al. J Transl Med. 2014;12:11-11. PMC3903560, F7

Ingenuity pathways analysis. IFNγ signaling pathway uniquely activated in PBMCs of subject BE after 6 days stimulation with IGKV3-20.

Possible Homo sapiens genes, matched automatically to the figure's text: MAP3K1, LGMN, CD84, APOL3, NFE2L3, APOL1, IL18BP, SLAMF1, HAVCR2, CARD16
